Reaction: L-Homoserine + Glutaryl-CoA <-> Coenzyme A + O-Glutaryl-L-homoserine (SABIO-RK)

Escherichia coli: homoserine O-succinyltransferase (EC 2.3.1.46), metAS (P07623). Source: Enzyme-catalyzed acylation of homoserine: mechanistic characterization of the Escherichia coli metA-encoded homoserine transsuccinylase (PMID 10572016).
  L-Homoserine + Glutaryl-CoA => Coenzyme A + O-Glutaryl-L-homoserine; rate law Michaelis-Menten; recombinant; pH 7.5, 25 °C; kcat 1.6 ± 0.1 s^-1, Km(Glutaryl-CoA) 0.00018 ± 3e-05 M, kcat/Km(Glutaryl-CoA) 8900 M^-1 s^-1